pentalenic acid synthase
Rhea reaction RHEA:34499

Enzyme classification: EC 1.14.15.11, pentalenic acid synthase
Equation: 1-deoxypentalenate + reduced 2[4Fe-4S]-[ferredoxin] + O2 + 2 H(+) = pentalenate + oxidized 2[4Fe-4S]-[ferredoxin] + H2O
Left side:
- 1-deoxypentalenate: CHEBI:68650; formula C15H21O2, charge -1; SMILES C[C@@H]1CC[C@H]2C(C(=O)[O-])=C[C@@H]3CC(C)(C)C[C@@]132
- reduced 2[4Fe-4S]-[ferredoxin]: GENERIC:10002; reactive part [4Fe-4S](1+) cluster (CHEBI:33723, position 1); reactive part [4Fe-4S](1+) cluster (CHEBI:33723, position 2)
- O2 [dioxygen]: CHEBI:15379; formula O2, charge 0; SMILES O=O
- 2 x H(+) [hydron]: CHEBI:15378; formula H, charge 1; SMILES [H+]
Right side:
- pentalenate: CHEBI:68649; formula C15H21O3, charge -1; SMILES C[C@@H]1CC[C@H]2C(C(=O)[O-])=C[C@@H]3[C@@H](O)C(C)(C)C[C@@]132
- oxidized 2[4Fe-4S]-[ferredoxin]: GENERIC:10004; reactive part [4Fe-4S](2+) cluster (CHEBI:33722, position 1); reactive part [4Fe-4S](2+) cluster (CHEBI:33722, position 2)
- H2O [water]: CHEBI:15377; formula H2O, charge 0; SMILES O
Reaction SMILES (left to right): [H][C@@]12CC[C@@H](C)[C@@]13CC(C)(C)C[C@@]3([H])/C=C\2C(=O)[O-].[SH]12[Fe]3[SH]4[Fe]1[SH]1[Fe]2[SH]3[Fe+]41.[SH]12[Fe]3[SH]4[Fe]1[SH]1[Fe]2[SH]3[Fe+]41.O=O.[H+].[H+]>>[H][C@@]12CC[C@@H](C)[C@@]13CC(C)(C)[C@H](O)[C@@]3([H])/C=C\2C(=O)[O-].[SH]12[Fe]3[SH]4[Fe]1[SH]1[Fe+]2[SH]3[Fe+]41.[SH]12[Fe]3[SH]4[Fe]1[SH]1[Fe+]2[SH]3[Fe+]41.[H]O[H]
Status: approved, chemically balanced.
Cross-references: MetaCyc RXNMETA-12666; KEGG R10158

Enzymes curated in Swiss-Prot (1 proteins, 1 organisms):
- Streptomyces avermitilis (strain ATCC 31267 / DSM 46492 / JCM 5070 / NBRC 14893 / NCIMB 12804 / NRRL 8165 / MA-4680): cyp28, Pentalenic acid synthase (Q825I8; experimental; PMID:21081950)

Literature: PMID:21081950
